TNFA signaling pathway based on 14-3-3G protein function
Comparative proteomics study of proteins involved in induction of higher rates of cell death in mitoxantrone-resistant breast cancer cells MCF-7/MX exposed to TNF-α. Saeed Norouzi, et al. Iran J Basic Med Sci. 2020 May;23(5):663-672. PMC7374993, F8

TNF-α signaling pathway based on 14-3-3γ protein function. As mentioned in the text, exposure to TNF-α can lead to overexpression of 14-3-3γ protein in MCF-7/MX cells. This protein interacts with many proteins such as PKC and p53. 14-3-3γ acts as an inhibitor for PKC activity leading to blocking of PHB phosphorylation. Inhibition of PHB phosphorylation elevates mitochondrial permeability and facilitates regulated cell death procedures. 14-3-3γ also elevates stability and activity of p53 via inhibition of AKT phosphorylation which might be another mechanism connecting 14-3-3γ to cytotoxic effects of TNF-α in MCF-7/MX cells
